EC 1.5.1.33: pteridine reductase (BRENDA) (part 3 of 6)
Reaction: 5,6,7,8-tetrahydrobiopterin + 2 NADP+ = biopterin + 2 NADPH + 2 H+

Ki:
- inhibition kinetics, thermal shift assay; Leishmania major [Leite 2017]
- 0.000007 mM for 1-(3,4-dichlorobenzyl)-7-phenyl-1H-benzimidazol-2-amine (pH and temperature not specified in the publication); Trypanosoma brucei [Spinks 2011]
- 0.0000111 mM for methotrexate; Trypanosoma brucei [Shanks 2010]
- 0.000039 mM for methotrexate (pH and temperature not specified in the publication); Leishmania donovani [Barrack 2011]
- 0.000047 mM for 1-(3,4-dichlorobenzyl)-7-propoxy-1H-benzimidazol-2-amine (pH and temperature not specified in the publication); Trypanosoma brucei [Spinks 2011]
- 0.000098 mM for 7-(benzyloxy)-1-(3,4-dichlorobenzyl)-1H-benzimidazol-2-amine (pH and temperature not specified in the publication); Trypanosoma brucei [Spinks 2011]
- 0.000135 mM for 6-(4-bromophenyl)-5-phenyl-7H-pyrrolo[2,3-d]pyrimidine-2,4-diamine (pH and temperature not specified in the publication); Trypanosoma brucei [Khalaf 2014]
- 0.000137 mM for 2-amino-4-oxo-6-[(E)-2-phenylethenyl]-4,7-dihydro-3Hpyrrolo[2,3-d]pyrimidine-5-carbonitrile (pH and temperature not specified in the publication); Trypanosoma brucei [Khalaf 2014]
- 0.00015 mM for dihydrobiopterin (in 50 mM HEPES buffer, pH 7.4, at 25°C); Leishmania major [Ong 2011]
- 0.000152 mM for methotrexate (pH 3.7); Trypanosoma brucei [Dawson 2006]
- 0.00016 mM for 2,4-diamino-6-[(E)-2-phenylethenyl]-7H-pyrrolo[2,3-d]-pyrimidine-5-carbonitrile (pH and temperature not specified in the publication); Trypanosoma brucei [Khalaf 2014]
- 0.00019 mM for 5-(phenylethynyl)-4-(1-pyrrolidinyl)-7H-pyrrolo[2,3-d]-pyrimidin-2-amine (pH and temperature not specified in the publication); Trypanosoma brucei [Khalaf 2014]
- 0.0002 mM for 2-amino-6-(3-formylphenyl)-4-(1-pyrrolidinyl)-7H-pyrrolo-[2,3-d]pyrimidine-5-carbonitrile (pH and temperature not specified in the publication); Trypanosoma brucei [Khalaf 2014]
- 0.0002 mM for N,N'-[tridecane-1,13-diylbis[(4,1-phenylene)methylene]]bis[1-(2-methoxyphenyl)methanamine] (pH 7.4, 25°C); Trypanosoma brucei brucei [Linciano 2020]
- 0.0002 mM for N4-[([1,1'-biphenyl]-4-yl)methyl]pyrimidine-2,4,6-triamine (pH 7.4, 25°C); Trypanosoma brucei brucei [Linciano 2020]
- 0.0002 mM for N4-cyclohexyl-5,6-diphenyl-7H-pyrrolo[2,3-d]pyrimidine-2,4-diamine (in Creek's minimal medium, pH and temperature not specified in the publication); Trypanosoma brucei [Khalaf 2014]
- 0.00023 mM for 2-amino-6-(4-bromophenyl)-5-phenyl-3,7-dihydro-4H-pyrrolo[2,3-d]pyrimidin-4-one (pH and temperature not specified in the publication); Trypanosoma brucei [Khalaf 2014]
- 0.00023 mM for N-[3-(2,4-diamino-5-cyano-7H-pyrrolo[2,3-d]pyrimidin-6-yl)phenyl]methanesulfonamide (pH and temperature not specified in the publication); Trypanosoma brucei [Khalaf 2014]
- 0.00024 mM for 2,4-diamino-6-[(Z)-2-phenylethenyl]-7H-pyrrolo[2,3-d]pyrimidine-5-carbonitrile (pH and temperature not specified in the publication); Trypanosoma brucei [Khalaf 2014]
- 0.00024 mM for 6,7-di(propan-2-yl)pteridine-2,4-diamine (pH 7.5, temperature not specified in the publication); Leishmania major [Tulloch 2010]
- 0.00024 mM for 6-(4-fluorophenyl)-5-phenyl-7H-pyrrolo[2,3-d]pyrimidine-2,4-diamine (pH and temperature not specified in the publication); Trypanosoma brucei [Khalaf 2014]
- 0.00025 mM for 2-amino-5,6-bis(4-chlorophenyl)-3,7-dihydro-4H-pyrrolo[2,3-d]pyrimidin-4-one (pH and temperature not specified in the publication); Trypanosoma brucei [Khalaf 2014]
- 0.00026 mM for 5-(2-phenylethyl)-7H-pyrrolo[2,3-d]pyrimidine-2,4-diamine (pH and temperature not specified in the publication); Trypanosoma brucei [Khalaf 2014]
- 0.00027 mM for 2-amino-5-(2-phenylethyl)-3,7-dihydro-4H-pyrrolo[2,3-d]pyrimidin-4-one (pH and temperature not specified in the publication); Trypanosoma brucei [Khalaf 2014]
- 0.00029 mM for 2-amino-6-(3-formylphenyl)-4-oxo-4,7-dihydro-3H-pyrrolo[2,3-d]pyrimidine-5-carbonitrile (pH 7.5, temperature not specified in the publication); Trypanosoma brucei [Tulloch 2010]
- 0.00029 mM for 5-(3-chlorophenyl)-6-(4-fluorophenyl)-7H-pyrrolo[2,3-d]pyrimidine-2,4-diamine (pH and temperature not specified in the publication); Trypanosoma brucei [Khalaf 2014]
- 0.00029 mM for N4,N4-dimethyl-5,6-diphenyl-7H-pyrrolo[2,3-d]pyrimidine-2,4-diamine (in Creek's minimal medium, pH and temperature not specified in the publication); Trypanosoma brucei [Khalaf 2014]
- 0.0003 mM for 5,6-bis(4-fluorophenyl)-7H-pyrrolo[2,3-d]pyrimidine-2,4-diamine (pH and temperature not specified in the publication); Trypanosoma brucei [Khalaf 2014]
- 0.0003 mM for 6-(4-fluorophenyl)-5-(4-methoxyphenyl)-N4,N4-dimethyl-7H-pyrrolo[2,3-d]pyrimidine-2,4-diamine (in Creek's minimal medium, pH and temperature not specified in the publication); Trypanosoma brucei [Khalaf 2014]
- 0.0003 mM for N4-[(4-methoxyphenyl)methyl]pyrimidine-2,4,6-triamine (pH 7.4, 25°C); Trypanosoma brucei brucei [Linciano 2020]
- 0.00031 mM for 1-(3,4-dichlorobenzyl)-4-propoxy-1H-benzimidazol-2-amine (pH and temperature not specified in the publication); Trypanosoma brucei [Spinks 2011]
- 0.00032 mM for 5-(4-methylphenyl)-7H-pyrrolo[2,3-d]pyrimidine-2,4-diamine (pH and temperature not specified in the publication); Trypanosoma brucei [Khalaf 2014]
- 0.00035 mM for 2,4-diamino-6-[(Z)-2-(4-methylphenyl)ethenyl]-7H-pyrrolo[2,3-d]pyrimidine-5-carbonitrile (pH and temperature not specified in the publication); Trypanosoma brucei [Khalaf 2014]
- 0.00035 mM for N-[3-(2-amino-5-cyano-4-oxo-4,7-dihydro-3H-pyrrolo[2,3-d]pyrimidin-6-yl)phenyl]methanesulfonamide (pH and temperature not specified in the publication); Trypanosoma brucei [Khalaf 2014]
- 0.00036 mM for 2-amino-6-(4-methoxyphenyl)-4-oxo-4,7-dihydro-3H-pyrrolo[2,3-d]pyrimidine-5-carbonitrile (pH 7.5, temperature not specified in the publication); Trypanosoma brucei [Tulloch 2010]
- 0.0004 mM for 1-(3,4-dichlorobenzyl)-2,3-dihydro-1H-benzimidazol-2-amine (pH and temperature not specified in the publication); Trypanosoma brucei [Spinks 2011]
- 0.0004 mM for 2-amino-6-(1,3-benzodioxol-5-yl)-4-oxo-4,7-dihydro-3H-pyrrolo[2,3-d]pyrimidine-5-carbonitrile (pH 7.5, temperature not specified in the publication); Trypanosoma brucei [Tulloch 2010]
- 0.0004 mM for 5-phenyl-7H-pyrrolo[2,3-d]pyrimidine-2,4-diamine (pH and temperature not specified in the publication); Trypanosoma brucei [Khalaf 2014]
- 0.000428 mM for 4-(3-hydroxyphenyl)-6-methyl-2-thioxo-1,2,3,4-tetrahydro-4H-pyrimidin-5-carboxylic acid ethyl ester (pH 4.8, 30°C); Leishmania donovani [Kaur 2010b]
- 0.00046 mM for 1-(3,4-dichlorobenzyl)-4-methoxy-1H-benzimidazol-2-amine (pH and temperature not specified in the publication); Trypanosoma brucei [Spinks 2011]
- 0.00047 mM for 2-amino-5-(3-chlorophenyl)-6-(4-fluorophenyl)-3,7-dihydro-4H-pyrrolo[2,3-d]pyrimidin-4-one (pH and temperature not specified in the publication); Trypanosoma brucei [Khalaf 2014]
- 0.00048 mM for 5-(4-fluorophenyl)-7H-pyrrolo[2,3-d]pyrimidine-2,4-diamine (pH and temperature not specified in the publication); Trypanosoma brucei [Khalaf 2014]
- 0.0005 mM for 2-amino-6-(4-ethylphenyl)-4-oxo-4,7-dihydro-3H-pyrrolo[2,3-d]pyrimidine-5-carbonitrile (pH 7.5, temperature not specified in the publication); Trypanosoma brucei [Tulloch 2010]
- 0.0005 mM for 2-amino-6-(4-fluorophenyl)-5-phenyl-3,7-dihydro-4H-pyrrolo[2,3-d]pyrimidin-4-one (pH and temperature not specified in the publication); Trypanosoma brucei [Khalaf 2014]
- 0.00051 mM for 7-chloro-1-(3,4-dichlorobenzyl)-1H-benzimidazol-2-amine (pH and temperature not specified in the publication); Trypanosoma brucei [Spinks 2011]
- 0.00056 mM for N4-cyclohexyl-5-(4-fluorophenyl)-7H-pyrrolo[2,3-d]pyrimidine-2,4-diamine (pH and temperature not specified in the publication); Trypanosoma brucei [Khalaf 2014]
- 0.00058 mM for 6-(4-fluorophenyl)-5-(4-methoxyphenyl)-7H-pyrrolo[2,3-d]pyrimidine-2,4-diamine (pH and temperature not specified in the publication); Trypanosoma brucei [Khalaf 2014]
- 0.00058 mM for 6-[4-(2-methylpropyl)phenyl]-5-phenyl-7H-pyrrolo[2,3-d]pyrimidine-2,4-diamine (pH and temperature not specified in the publication); Trypanosoma brucei [Khalaf 2014]
- 0.00059 mM for 5,6-diphenyl-7H-pyrrolo[2,3-d]pyrimidine-2,4-diamine (pH and temperature not specified in the publication); Trypanosoma brucei [Khalaf 2014]
- 0.0006 mM for 4-(benzyloxy)pyrimidine-2,6-diamine (pH 7.4, 25°C); Trypanosoma brucei brucei [Linciano 2020]
- 0.0006 mM for 6-(benzylsulfanyl)pyrimidine-2,4-diamine (pH 7.5, temperature not specified in the publication); Leishmania major [Tulloch 2010]
- 0.00065 mM for 1-(3,4-dichlorobenzyl)-7-methoxy-1H-benzimidazol-2-amine (pH and temperature not specified in the publication); Trypanosoma brucei [Spinks 2011]
- 0.00071 mM for 2-amino-4-oxo-6-phenyl-4,7-dihydro-3H-pyrrolo[2,3-d]pyrimidine-5-carbonitrile (pH 7.5, temperature not specified in the publication); Trypanosoma brucei [Tulloch 2010]
- 0.000731 mM for 2-amino-6-[3-(methanesulfonyl)phenyl]-4-oxo-4,7-dihydro-3H-pyrrolo[2,3-d]pyrimidine-5-carbonitrile (pH and temperature not specified in the publication); Trypanosoma brucei [Khalaf 2014]
- 0.00076 mM for 2-amino-5,6-bis(4-fluorophenyl)-3,7-dihydro-4H-pyrrolo[2,3-d]pyrimidin-4-one (pH and temperature not specified in the publication); Trypanosoma brucei [Khalaf 2014]
- 0.0008 mM for 2-amino-6-bromo-4-(1-pyrrolidinyl)-7H-pyrrolo[2,3-d]-pyrimidine-5-carbonitrile (pH and temperature not specified in the publication); Trypanosoma brucei [Khalaf 2014]
- 0.0008 mM for 6-[(4-methoxyphenyl)methoxy]pyrimidine-2,4-diamine (pH 7.4, 25°C); Trypanosoma brucei brucei [Linciano 2020]
- 0.00095 mM for 2-amino-6-phenyl-5-(2-phenylethyl)-3,7-dihydro-4H-pyrrolo[2,3-d]pyrimidin-4-one (pH and temperature not specified in the publication); Trypanosoma brucei [Khalaf 2014]
- 0.00096 mM for 2-amino-5-(2-phenylethyl)-3,7-dihydro-4H-pyrrolo[2,3-d]pyrimidin-4-one (pH 7.5, temperature not specified in the publication); Trypanosoma brucei [Tulloch 2010]
- 0.00106 mM for 2-amino-5-methyl-6-phenyl-3,7-dihydro-4H-pyrrolo[2,3-d]pyrimidin-4-one (pH and temperature not specified in the publication); Trypanosoma brucei [Khalaf 2014]
- 0.0011 mM for N4-[(4-fluorophenyl)methyl]pyrimidine-2,4,6-triamine (pH 7.4, 25°C); Trypanosoma brucei brucei [Linciano 2020]
- 0.00116 mM for dihydrobiopterin (in 50 mM HEPES buffer, pH 7.4, at 25°C); Trypanosoma brucei [Ong 2011]
- 0.00117 mM for 2-amino-5,6-diphenyl-3,7-dihydro-4H-pyrrolo[2,3-d]-pyrimidin-4-one (pH and temperature not specified in the publication); Trypanosoma brucei [Khalaf 2014]
- 0.0012 mM for 2-amino-5-(4-methylphenyl)-3,7-dihydro-4H-pyrrolo[2,3-d]pyrimidin-4-one (pH and temperature not specified in the publication); Trypanosoma brucei [Khalaf 2014]
- 0.0012 mM for 2-amino-5-phenyl-3,7-dihydro-4H-pyrrolo[2,3-d]pyrimidin-4-one (pH and temperature not specified in the publication); Trypanosoma brucei [Khalaf 2014]
- 0.0012 mM for 6-methyl-7-(propan-2-yl)pteridine-2,4-diamine (pH 7.5, temperature not specified in the publication); Leishmania major [Tulloch 2010]
- 0.0012 mM for 6-phenylpteridine-2,4,7-triamine (pH 7.5, temperature not specified in the publication); Trypanosoma brucei [Tulloch 2010]
- 0.00122 mM for quinonoid dihydrobiopterin (in 50 mM HEPES buffer, pH 7.4, at 25°C); Leishmania major [Ong 2011]
- 0.00128 mM for 6-[4-(methanesulfonyl)phenyl]-5-phenyl-7H-pyrrolo[2,3-d]pyrimidine-2,4-diamine (pH and temperature not specified in the publication); Trypanosoma brucei [Khalaf 2014]
- 0.0013 mM for 2-amino-5-(4-fluorophenyl)-3,7-dihydro-4H-pyrrolo[2,3-d]pyrimidin-4-one (pH and temperature not specified in the publication); Trypanosoma brucei [Khalaf 2014]
- 0.0016 mM for 6,6'-[[1,1'-biphenyl]-4,4'-diylbis(methyleneazanediyl)]bis(N-benzylhexanamide) (pH 7.4, 25°C); Trypanosoma brucei brucei [Linciano 2020]
- 0.0016 mM for 6-[(3aR,9bS)-2,3,3a,9b-tetrahydro[1]benzopyrano[4,3-b]pyrrol-1(4H)-yl]hexan-1-amine (pH 7.4, 25°C); Trypanosoma brucei brucei [Linciano 2020]
- 0.0017 mM for 6,6'-[1,4-phenylenebis(methyleneazanediyl)]bis(N-benzylhexanamide) (pH 7.4, 25°C); Trypanosoma brucei brucei [Linciano 2020]
- 0.002-0.01 mM for 2-amino-5,6-bis(4-methylphenyl)-3,7-dihydro-4H-pyrrolo[2,3-d]pyrimidin-4-one (pH and temperature not specified in the publication); Trypanosoma brucei [Khalaf 2014]
- 0.0022 mM for N1,N1-bis(4-fluorophenyl)-N2-(3-phenylpropyl)ethane-1,2-diamine (pH 7.4, 25°C); Trypanosoma brucei brucei [Linciano 2020]
- 0.0023 mM for 4-chloro-1-(3,4-dichlorobenzyl)-1H-benzimidazol-2-amine (pH and temperature not specified in the publication); Trypanosoma brucei [Spinks 2011]
- 0.0026 mM for 2-amino-6-(1,3-benzodioxol-5-yl)-4-oxo-4,7-dihydro-3H-pyrrolo[2,3-d]pyrimidine-5-carbonitrile (pH 7.5, temperature not specified in the publication); Leishmania major [Tulloch 2010]
- 0.0027 mM for 6,6'-[methylenebis[(4,1-phenylene)methyleneazanediyl]]bis(N-benzylhexanamide) (pH 7.4, 25°C); Trypanosoma brucei brucei [Linciano 2020]
- 0.0027 mM for 6-[(4-methoxybenzyl)sulfanyl]pyrimidine-2,4-diamine (pH 7.5, temperature not specified in the publication); Leishmania major [Tulloch 2010]
- 0.0028 mM for 1-(naphthalen-2-ylmethyl)-1H-benzimidazol-2-amine (pH and temperature not specified in the publication); Trypanosoma brucei [Spinks 2011]
- 0.0031 mM for 1-(4-bromobenzyl)-1H-benzimidazol-2-amine (pH and temperature not specified in the publication); Trypanosoma brucei [Spinks 2011]
- 0.00314 mM for quinonoid dihydrobiopterin (in 50 mM HEPES buffer, pH 7.4, at 25°C); Trypanosoma brucei [Ong 2011]
- 0.0032 mM for 6-(benzylsulfanyl)pyrimidine-2,4-diamine (pH 7.5, temperature not specified in the publication); Trypanosoma brucei [Tulloch 2010]
- 0.0033 mM for 6,7-di(propan-2-yl)pteridine-2,4-diamine (pH 7.5, temperature not specified in the publication); Trypanosoma brucei [Tulloch 2010]
- 0.003317 mM for 2,4-diamino-6-bromo-7H-pyrrolo[2,3-d]pyrimidine-5-carbonitrile (pH and temperature not specified in the publication); Trypanosoma brucei [Khalaf 2014]
- 0.0034 mM for 2-amino-6-(4-methoxyphenyl)-4-oxo-4,7-dihydro-3H-pyrrolo[2,3-d]pyrimidine-5-carbonitrile (pH 7.5, temperature not specified in the publication); Leishmania major [Tulloch 2010]
- 0.0034 mM for 6-phenylpteridine-2,4,7-triamine (pH 7.5, temperature not specified in the publication); Leishmania major [Tulloch 2010]
- 0.0034 mM for N4-benzylpyrimidine-2,4,6-triamine (pH 7.4, 25°C); Trypanosoma brucei brucei [Linciano 2020]
- 0.0037 mM for 1-(2,5-dichlorobenzyl)-2,3-dihydro-1H-benzimidazol-2-amine (pH and temperature not specified in the publication); Trypanosoma brucei [Spinks 2011]
- 0.0038 mM for dihydrobiopterin (pH 3.7); Trypanosoma brucei [Dawson 2006]
- 0.0039 mM for 1-(3,4-dichlorobenzyl)-5,6-dimethyl-1H-benzimidazol-2-amine (pH and temperature not specified in the publication); Trypanosoma brucei [Spinks 2011]
- 0.0039 mM for 2-amino-6-bromo-4-oxo-4,7-dihydro-3H-pyrrolo[2,3-d]pyrimidine-5-carbonitrile (pH 7.5, temperature not specified in the publication); Trypanosoma brucei [Tulloch 2010]
- 0.0042 mM for 1-(4-tert-butylbenzyl)-1H-benzimidazol-2-amine (pH and temperature not specified in the publication); Trypanosoma brucei [Spinks 2011]
- 0.0042 mM for 2-amino-6-(3-formylphenyl)-4-oxo-4,7-dihydro-3H-pyrrolo[2,3-d]pyrimidine-5-carbonitrile (pH 7.5, temperature not specified in the publication); Leishmania major [Tulloch 2010]
- 0.0042 mM for 4-(1-pyrrolidinyl)-7H-pyrrolo[2,3-d]pyrimidin-2-amine (pH and temperature not specified in the publication); Trypanosoma brucei [Khalaf 2014]
- 0.0049 mM for 2,4-diamino-7H-pyrrolo[2,3-d]pyrimidine-5-carbonitrile (pH and temperature not specified in the publication); Trypanosoma brucei [Khalaf 2014]
- 0.0049 mM for 9-methyl-2-(2-phenylethyl)-9H-purin-6-amine (pH 7.4, 25°C); Trypanosoma brucei brucei [Linciano 2020]
- 0.0054 mM for 1-(4-chlorobenzyl)-2,3-dihydro-1H-benzimidazol-2-amine (pH and temperature not specified in the publication); Trypanosoma brucei [Spinks 2011]
- 0.0054 mM for 6-[(4-methylphenyl)sulfanyl]pyrimidine-2,4-diamine (pH 7.5, temperature not specified in the publication); Trypanosoma brucei [Tulloch 2010]
- 0.0057 mM for 22-phenyl[11,21:24,31-terphenyl]-13,15,34-triol (pH 7.4, 25°C); Leishmania major [Linciano 2020]
- 0.0058 mM for 2-amino-4-oxo-4,7-dihydro-3H-pyrrolo[2,3-d]pyrimidine-5-carbonitrile (pH 7.5, temperature not specified in the publication); Trypanosoma brucei [Tulloch 2010]
- 0.0061 mM for 1-(naphthalen-1-ylmethyl)-1H-benzimidazol-2-amine (pH and temperature not specified in the publication); Trypanosoma brucei [Spinks 2011]
- 0.0063 mM for 1-[3-(trifluoromethyl)benzyl]-1H-benzimidazol-2-amine (pH and temperature not specified in the publication); Trypanosoma brucei [Spinks 2011]
- 0.0073 mM for 2-amino-5-methyl-3,7-dihydro-4H-pyrrolo[2,3-d]pyrimidin-4-one (pH and temperature not specified in the publication); Trypanosoma brucei [Khalaf 2014]
- 0.0075 mM for 1-(3-chlorobenzyl)-2,3-dihydro-1H-benzimidazol-2-amine (pH and temperature not specified in the publication); Trypanosoma brucei [Spinks 2011]
- 0.0086 mM for 4-(thiomorpholin-4-yl)-7H-pyrrolo[2,3-d]pyrimidin-2-amine (pH and temperature not specified in the publication); Trypanosoma brucei [Khalaf 2014]
- 0.0088 mM for 1-(3,5-dichlorobenzyl)-1H-benzimidazol-2-amine (pH and temperature not specified in the publication); Trypanosoma brucei [Spinks 2011]
- 0.0088 mM for 2-amino-4-(thiomorpholin-4-yl)-7H-pyrrolo[2,3-d]pyrimidine-5-carbonitrile (pH and temperature not specified in the publication); Trypanosoma brucei [Khalaf 2014]
- 0.01 mM for 1-(2-chlorobenzyl)-2,3-dihydro-1H-benzimidazol-2-amine (pH and temperature not specified in the publication); Trypanosoma brucei [Spinks 2011]
- 0.01 mM for 2-amino-6-[4-(2-methylpropyl)phenyl]-5-phenyl-3,7-dihydro-4H-pyrrolo[2,3-d]pyrimidin-4-one (above, pH and temperature not specified in the publication); Trypanosoma brucei [Khalaf 2014]
- 0.01 mM for 2-amino-6-[4-[3-(4-morpholinyl)propyl]phenyl]-5-phenyl-3,7-dihydro-4H-pyrrolo[2,3-d]pyrimidin-4-one trifluoroacetate (above, in Creek's minimal medium, pH and temperature not specified in the publication); Trypanosoma brucei [Khalaf 2014]
- 0.01 mM for 2-amino-6-chloro-benzimidazole; Trypanosoma brucei [Mpamhanga 2009]
- 0.01 mM for 22-phenyl[11,21:24,31-terphenyl]-13,15,34-triol (pH 7.4, 25°C); Trypanosoma brucei brucei [Linciano 2020]
- 0.012 mM for 9-methyl-2-(2-phenylethyl)-9H-purin-6-amine (pH 7.4, 25°C); Leishmania major [Linciano 2020]
- 0.0148 mM for 6,6'-[methylenebis[(4,1-phenylene)methyleneazanediyl]]bis(N-benzylhexanamide) (pH 7.4, 25°C); Leishmania major [Linciano 2020]
- 0.015 mM for 1-(2-methylbenzyl)-1H-benzimidazol-2-amine (pH and temperature not specified in the publication); Trypanosoma brucei [Spinks 2011]
- 0.015 mM for 1-(4-methylbenzyl)-1H-benzimidazol-2-amine (pH and temperature not specified in the publication); Trypanosoma brucei [Spinks 2011]
- 0.0153 mM for N4-[([1,1'-biphenyl]-4-yl)methyl]pyrimidine-2,4,6-triamine (pH 7.4, 25°C); Leishmania major [Linciano 2020]
- 0.016 mM for 1-benzyl-2,3-dihydro-1H-benzimidazol-2-amine (pH and temperature not specified in the publication); Trypanosoma brucei [Spinks 2011]
- 0.016 mM for 4-(benzyloxy)-1-(3,4-dichlorobenzyl)-1H-benzimidazol-2-amine (pH and temperature not specified in the publication); Trypanosoma brucei [Spinks 2011]
- 0.0164 mM for 2-amino-6-(4-ethylphenyl)-4-oxo-4,7-dihydro-3H-pyrrolo[2,3-d]pyrimidine-5-carbonitrile (pH 7.5, temperature not specified in the publication); Leishmania major [Tulloch 2010]
- 0.018 mM for 6-[(4-methoxybenzyl)sulfanyl]pyrimidine-2,4-diamine (pH 7.5, temperature not specified in the publication); Trypanosoma brucei [Tulloch 2010]
- 0.0192 mM for 6,6'-[[1,1'-biphenyl]-4,4'-diylbis(methyleneazanediyl)]bis(N-benzylhexanamide) (pH 7.4, 25°C); Leishmania major [Linciano 2020]
- 0.021 mM for 1-(2-fluorobenzyl)-1H-benzimidazol-2-amine (pH and temperature not specified in the publication); Trypanosoma brucei [Spinks 2011]
- 0.021 mM for 2,4-diaminoquinazoline (called compound 2); Trypanosoma brucei [Mpamhanga 2009]
- 0.024 mM for 1-(2-phenylethyl)-2,3-dihydro-1H-benzimidazol-2-amine (pH and temperature not specified in the publication); Trypanosoma brucei [Spinks 2011]
- 0.027 mM for 2-amino-3,7-dihydro-4H-pyrrolo[2,3-d]pyrimidin-4-one (pH 7.5, temperature not specified in the publication, value above 0.027); Leishmania major [Tulloch 2010]
- 0.027 mM for 2-amino-3,7-dihydro-4H-pyrrolo[2,3-d]pyrimidine-4-thione (pH 7.5, temperature not specified in the publication, value above 0.027); Leishmania major [Tulloch 2010]
- 0.027 mM for 2-amino-4-oxo-4,7-dihydro-3H-pyrrolo[2,3-d]pyrimidine-5-carbonitrile (pH 7.5, temperature not specified in the publication, value above 0.027); Leishmania major [Tulloch 2010]
- 0.027 mM for 2-amino-4-oxo-6-phenyl-4,7-dihydro-3H-pyrrolo[2,3-d]pyrimidine-5-carbonitrile (pH 7.5, temperature not specified in the publication, value above 0.027); Leishmania major [Tulloch 2010]
- 0.027 mM for 2-amino-5-(2-phenylethyl)-3,7-dihydro-4H-pyrrolo[2,3-d]pyrimidin-4-one (pH 7.5, temperature not specified in the publication, value above 0.027); Leishmania major [Tulloch 2010]
- 0.027 mM for 2-amino-6-bromo-4-oxo-4,7-dihydro-3H-pyrrolo[2,3-d]pyrimidine-5-carbonitrile (pH 7.5, temperature not specified in the publication, value above 0.027); Leishmania major [Tulloch 2010]
- 0.027 mM for 6-[(4-methylphenyl)sulfanyl]pyrimidine-2,4-diamine (pH 7.5, temperature not specified in the publication, value above 0.027); Leishmania major [Tulloch 2010]
- 0.027 mM for N4-cyclopropylpyrimidine-2,4,6-triamine (pH 7.5, temperature not specified in the publication, value above 0.027); Leishmania major [Tulloch 2010]
- 0.027 mM for pyrimidine-2,4,6-triamine (pH 7.5, temperature not specified in the publication, value above 0.027); Leishmania major [Tulloch 2010]
- 0.035 mM for 2-amino-3,7-dihydro-4H-pyrrolo[2,3-d]pyrimidin-4-one (pH 7.5, temperature not specified in the publication, value above 0.035); Trypanosoma brucei [Tulloch 2010]
- 0.035 mM for 2-amino-3,7-dihydro-4H-pyrrolo[2,3-d]pyrimidine-4-thione (pH 7.5, temperature not specified in the publication, value above 0.035); Trypanosoma brucei [Tulloch 2010]
- 0.035 mM for 6-methyl-7-(propan-2-yl)pteridine-2,4-diamine (pH 7.5, temperature not specified in the publication, value above 0.035); Trypanosoma brucei [Tulloch 2010]
- 0.035 mM for N4-cyclopropylpyrimidine-2,4,6-triamine (pH 7.5, temperature not specified in the publication, value above 0.035); Trypanosoma brucei [Tulloch 2010]
- 0.035 mM for pyrimidine-2,4,6-triamine (pH 7.5, temperature not specified in the publication, value above 0.035); Trypanosoma brucei [Tulloch 2010]
- 0.0372 mM for N,N'-[tridecane-1,13-diylbis[(4,1-phenylene)methylene]]bis[1-(2-methoxyphenyl)methanamine] (pH 7.4, 25°C); Leishmania major [Linciano 2020]
- 0.0416 mM for N4-[(4-methoxyphenyl)methyl]pyrimidine-2,4,6-triamine (pH 7.4, 25°C); Leishmania major [Linciano 2020]
- 0.05 mM for 5-(4-fluorophenyl)-4-(2-methylpropoxy)-7H-pyrrolo[2,3-d]pyrimidin-2-amine (above, pH and temperature not specified in the publication); Trypanosoma brucei [Khalaf 2014]
- 0.053 mM for 1-(pyridin-2-yl)-1H-benzimidazol-2-amine (pH and temperature not specified in the publication); Trypanosoma brucei [Spinks 2011]
- 0.054 mM for 1-(pyridin-3-yl)-1H-benzimidazol-2-amine (pH and temperature not specified in the publication); Trypanosoma brucei [Spinks 2011]
- 0.06 mM for (2-amino-2,3-dihydro-1H-benzimidazol-1-yl)(phenyl)methanone (Ki above 0.06 mM, pH and temperature not specified in the publication); Trypanosoma brucei [Spinks 2011]
- 0.06 mM for 1-(3,4-dichlorobenzyl)-1H-benzimidazol-2-amine (Ki above 0.06 mM, pH and temperature not specified in the publication); Trypanosoma brucei [Spinks 2011]
- 0.06 mM for 1-(3,4-dichlorobenzyl)-4-phenyl-1H-benzimidazol-2-amine (Ki above 0.06 mM, pH and temperature not specified in the publication); Trypanosoma brucei [Spinks 2011]
- 0.075 mM for 2-amino-4-methoxy-7H-pyrrolo[2,3-d]pyrimidine-5-carbonitrile (above, pH and temperature not specified in the publication); Trypanosoma brucei [Khalaf 2014]
- 0.083 mM for 2,4-diaminopyrimido[4,5-b]indol-6-ol (pH 5.0, 25°C, recombinant enzyme); Trypanosoma brucei brucei [Landi 2020]
- 0.0922 mM for quinonoid 6,7-dimethyl-7,8-dihydropterin (in 50 mM HEPES buffer, pH 7.4, at 25°C); Leishmania major [Ong 2011]
- 0.1 mM for 2-amino-4-(cyclopentyloxy)-7H-pyrrolo[2,3-d]pyrimidine-5-carbonitrile (above, pH and temperature not specified in the publication); Trypanosoma brucei [Khalaf 2014]
- 0.1 mM for 2-amino-4-[(propan-2-yl)oxy]-7H-pyrrolo[2,3-d]pyrimidine-5-carbonitrile (above, pH and temperature not specified in the publication); Trypanosoma brucei [Khalaf 2014]
- 0.1 mM for 4-(benzyloxy)pyrimidine-2,6-diamine (pH 7.4, 25°C); Leishmania major [Linciano 2020]
- 0.1 mM for 6,6'-[1,4-phenylenebis(methyleneazanediyl)]bis(N-benzylhexanamide) (pH 7.4, 25°C); Leishmania major [Linciano 2020]
- 0.1 mM for 6-[(3aR,9bS)-2,3,3a,9b-tetrahydro[1]benzopyrano[4,3-b]pyrrol-1(4H)-yl]hexan-1-amine (pH 7.4, 25°C); Leishmania major [Linciano 2020]
- 0.1 mM for 6-[(4-methoxyphenyl)methoxy]pyrimidine-2,4-diamine (pH 7.4, 25°C); Leishmania major [Linciano 2020]
- 0.1 mM for N1,N1-bis(4-fluorophenyl)-N2-(3-phenylpropyl)ethane-1,2-diamine (pH 7.4, 25°C); Leishmania major [Linciano 2020]
- 0.1 mM for N4,N6-dibenzylpyrimidine-2,4,6-triamine (pH 7.4, 25°C); Leishmania major [Linciano 2020]
- 0.1 mM for N4-[(4-fluorophenyl)methyl]pyrimidine-2,4,6-triamine (pH 7.4, 25°C); Leishmania major [Linciano 2020]
- 0.1 mM for N4-benzylpyrimidine-2,4,6-triamine (pH 7.4, 25°C); Leishmania major [Linciano 2020]
- 0.141 mM for 2,4-diaminopyrimidine (called compound 3); Trypanosoma brucei [Mpamhanga 2009]
- 0.2 mM for 1-ethyl-2,3-dihydro-1H-benzimidazol-2-amine (Ki above 0.2 mM, pH and temperature not specified in the publication); Trypanosoma brucei [Spinks 2011]
- 0.228 mM for 1H-benzimidazol-2-amine (pH and temperature not specified in the publication); Trypanosoma brucei [Spinks 2011]
- 0.475 mM for quinonoid 6,7-dimethyl-7,8-dihydropterin (in 50 mM HEPES buffer, pH 7.4, at 25°C); Trypanosoma brucei [Ong 2011]

IC50:
- 0.00008 mM for 6-(4-fluorophenyl)-5-phenyl-7H-pyrrolo[2,3-d]pyrimidine-2,4-diamine (pH and temperature not specified in the publication); Trypanosoma brucei [Khalaf 2014]
- 0.000083 mM for 6-(4-fluorophenyl)-5-(4-methoxyphenyl)-7H-pyrrolo[2,3-d]pyrimidine-2,4-diamine (pH and temperature not specified in the publication); Trypanosoma brucei [Khalaf 2014]
- 0.00014 mM for 2-amino-6-phenyl-5-(2-phenylethyl)-3,7-dihydro-4H-pyrrolo[2,3-d]pyrimidin-4-one (pH and temperature not specified in the publication); Trypanosoma brucei [Khalaf 2014]
- 0.00015 mM for 5,6-bis(4-fluorophenyl)-7H-pyrrolo[2,3-d]pyrimidine-2,4-diamine (pH and temperature not specified in the publication); Trypanosoma brucei [Khalaf 2014]
- 0.00019 mM for 5,6-bis(4-methylphenyl)-7H-pyrrolo[2,3-d]pyrimidine-2,4-diamine (pH and temperature not specified in the publication); Trypanosoma brucei [Khalaf 2014]
- 0.00019 mM for 5-(3-chlorophenyl)-6-(4-fluorophenyl)-7H-pyrrolo[2,3-d]pyrimidine-2,4-diamine (pH and temperature not specified in the publication); Trypanosoma brucei [Khalaf 2014]
- 0.00025 mM for 6-(4-bromophenyl)-5-phenyl-7H-pyrrolo[2,3-d]pyrimidine-2,4-diamine (pH and temperature not specified in the publication); Trypanosoma brucei [Khalaf 2014]
- 0.00041 mM for 2-amino-5,6-diphenyl-3,7-dihydro-4H-pyrrolo[2,3-d]-pyrimidin-4-one (pH and temperature not specified in the publication); Trypanosoma brucei [Khalaf 2014]
- 0.00043 mM for 2-amino-5,6-bis(4-methylphenyl)-3,7-dihydro-4H-pyrrolo[2,3-d]pyrimidin-4-one (pH and temperature not specified in the publication); Trypanosoma brucei [Khalaf 2014]
- 0.00058 mM for 5,6-diphenyl-7H-pyrrolo[2,3-d]pyrimidine-2,4-diamine (pH and temperature not specified in the publication); Trypanosoma brucei [Khalaf 2014]
- 0.00061 mM for 2-amino-6-(4-fluorophenyl)-5-phenyl-3,7-dihydro-4H-pyrrolo[2,3-d]pyrimidin-4-one (pH and temperature not specified in the publication); Trypanosoma brucei [Khalaf 2014]
- 0.00065 mM for 5-(phenylethynyl)-4-(1-pyrrolidinyl)-7H-pyrrolo[2,3-d]-pyrimidin-2-amine (pH and temperature not specified in the publication); Trypanosoma brucei [Khalaf 2014]
- 0.00074 mM for 2-amino-5,6-bis(4-fluorophenyl)-3,7-dihydro-4H-pyrrolo[2,3-d]pyrimidin-4-one (pH and temperature not specified in the publication); Trypanosoma brucei [Khalaf 2014]
- 0.00077 mM for 2-amino-5-(3-chlorophenyl)-6-(4-fluorophenyl)-3,7-dihydro-4H-pyrrolo[2,3-d]pyrimidin-4-one (pH and temperature not specified in the publication); Trypanosoma brucei [Khalaf 2014]
- 0.00103 mM for 2-amino-6-(4-fluorophenyl)-5-(4-methoxyphenyl)-3,7-dihydro-4H-pyrrolo[2,3-d]pyrimidin-4-one (pH and temperature not specified in the publication); Trypanosoma brucei [Khalaf 2014]
- 0.00104 mM for 2-amino-4-(cyclopentyloxy)-7H-pyrrolo[2,3-d]pyrimidine-5-carbonitrile (above, pH and temperature not specified in the publication); Trypanosoma brucei [Khalaf 2014]
- 0.00131 mM for 5,6-bis(4-fluorophenyl)-N~4~,N~4~-dimethyl-7H-pyrrolo[2,3-d]pyrimidine-2,4-diamine (pH and temperature not specified in the publication); Trypanosoma brucei [Khalaf 2014]
- 0.00134 mM for 6-(4-fluorophenyl)-N~4~,N~4~-dimethyl-5-phenyl-7H-pyrrolo[2,3-d]pyrimidine-2,4-diamine (in Creek's minimal medium, pH and temperature not specified in the publication); Trypanosoma brucei [Khalaf 2014]
- 0.00139 mM for 6-[4-(2-methylpropyl)phenyl]-5-phenyl-7H-pyrrolo[2,3-d]pyrimidine-2,4-diamine (pH and temperature not specified in the publication); Trypanosoma brucei [Khalaf 2014]
- 0.00142 mM for 5-(4-fluorophenyl)-4-isopropyloxy-7H-pyrrolo[2,3-d]-pyrimidin-2-amine (pH and temperature not specified in the publication); Trypanosoma brucei [Khalaf 2014]
- 0.00156 mM for 2-amino-5,6-bis(4-chlorophenyl)-3,7-dihydro-4H-pyrrolo[2,3-d]pyrimidin-4-one (pH and temperature not specified in the publication); Trypanosoma brucei [Khalaf 2014]
- 0.00178 mM for N4-cyclohexyl-5,6-diphenyl-7H-pyrrolo[2,3-d]pyrimidine-2,4-diamine (in Creek's minimal medium, pH and temperature not specified in the publication); Trypanosoma brucei [Khalaf 2014]
- 0.00202 mM for 5,6-bis(4-chlorophenyl)-7H-pyrrolo[2,3-d]pyrimidine-2,4-diamine (pH and temperature not specified in the publication); Trypanosoma brucei [Khalaf 2014]
- 0.00213 mM for 2-amino-6-[4-(2-methylpropyl)phenyl]-5-phenyl-3,7-dihydro-4H-pyrrolo[2,3-d]pyrimidin-4-one (above, pH and temperature not specified in the publication); Trypanosoma brucei [Khalaf 2014]
- 0.00253 mM for 5-(4-fluorophenyl)-4-(2-methylpropoxy)-7H-pyrrolo[2,3-d]pyrimidin-2-amine (above, pH and temperature not specified in the publication); Trypanosoma brucei [Khalaf 2014]
- 0.00308 mM for 5,6-bis(4-chlorophenyl)-N~4~,N~4~-dimethyl-7H-pyrrolo[2,3-d]pyrimidine-2,4-diamine (in Creek's minimal medium, pH and temperature not specified in the publication); Trypanosoma brucei [Khalaf 2014]
- 0.0032 mM for 2-amino-6-(4-bromophenyl)-5-phenyl-3,7-dihydro-4H-pyrrolo[2,3-d]pyrimidin-4-one (pH and temperature not specified in the publication); Trypanosoma brucei [Khalaf 2014]
- 0.00343 mM for 6-(4-fluorophenyl)-5-(4-methoxyphenyl)-N4,N4-dimethyl-7H-pyrrolo[2,3-d]pyrimidine-2,4-diamine (in Creek's minimal medium, pH and temperature not specified in the publication); Trypanosoma brucei [Khalaf 2014]
- 0.0043 mM for 3,6-dihydroxy-2-(3-hydroxyphenyl)-4H-1-benzopyran-4-one (pH 6.0, 30°C); Trypanosoma brucei [Di Pisa 2017]
- 0.00603 mM for N-[3-(2,4-diamino-5-cyano-7H-pyrrolo[2,3-d]pyrimidin-6-yl)phenyl]methanesulfonamide (pH and temperature not specified in the publication); Trypanosoma brucei [Khalaf 2014]
- 0.00611 mM for N4,N4-dimethyl-5,6-diphenyl-7H-pyrrolo[2,3-d]pyrimidine-2,4-diamine (in Creek's minimal medium, pH and temperature not specified in the publication); Trypanosoma brucei [Khalaf 2014]
- 0.00616 mM for 6-[4-(methanesulfonyl)phenyl]-5-phenyl-7H-pyrrolo[2,3-d]pyrimidine-2,4-diamine (pH and temperature not specified in the publication); Trypanosoma brucei [Khalaf 2014]
- 0.0073 mM for 2-amino-4-[(propan-2-yl)oxy]-7H-pyrrolo[2,3-d]pyrimidine-5-carbonitrile (above, pH and temperature not specified in the publication); Trypanosoma brucei [Khalaf 2014]
- 0.00775 mM for 2-amino-6-(3-formylphenyl)-4-(1-pyrrolidinyl)-7H-pyrrolo-[2,3-d]pyrimidine-5-carbonitrile (pH and temperature not specified in the publication); Trypanosoma brucei [Khalaf 2014]
- 0.01 mM for 4-(3-hydroxyphenyl)-6-methyl-2-thioxo-1,2,3,4-tetrahydro-4H-pyrimidin-5-carboxylic acid ethyl ester (pH 4.8, 30°C); Leishmania donovani [Kaur 2010b]
- 0.0104 mM for 2-amino-5-methyl-6-phenyl-3,7-dihydro-4H-pyrrolo[2,3-d]pyrimidin-4-one (pH and temperature not specified in the publication); Trypanosoma brucei [Khalaf 2014]
- 0.0115 mM for N~4~-cyclohexyl-5-(4-fluorophenyl)-7H-pyrrolo[2,3-d]pyrimidine-2,4-diamine (pH and temperature not specified in the publication); Trypanosoma brucei [Khalaf 2014]
- 0.0125 mM for 3,6-dihydroxy-2-(3-hydroxyphenyl)-4H-1-benzopyran-4-one (pH 6.0, 30°C); Leishmania major [Di Pisa 2017]
- 0.01433 mM for 2-amino-4-(thiomorpholin-4-yl)-7H-pyrrolo[2,3-d]pyrimidine-5-carbonitrile (pH and temperature not specified in the publication); Trypanosoma brucei [Khalaf 2014]
- 0.01447 mM for 5-(4-fluorophenyl)-7H-pyrrolo[2,3-d]pyrimidine-2,4-diamine (pH and temperature not specified in the publication); Trypanosoma brucei [Khalaf 2014]
- 0.01708 mM for 2,4-diamino-6-[(Z)-2-(4-methylphenyl)ethenyl]-7H-pyrrolo[2,3-d]pyrimidine-5-carbonitrile (pH and temperature not specified in the publication); Trypanosoma brucei [Khalaf 2014]
- 0.0201 mM for 2-amino-6-[4-[3-(4-morpholinyl)propyl]phenyl]-5-phenyl-3,7-dihydro-4H-pyrrolo[2,3-d]pyrimidin-4-one trifluoroacetate (above, in Creek's minimal medium, pH and temperature not specified in the publication); Trypanosoma brucei [Khalaf 2014]
- 0.02511 mM for 2-amino-5-(4-fluorophenyl)-3,7-dihydro-4H-pyrrolo[2,3-d]pyrimidin-4-one (pH and temperature not specified in the publication); Trypanosoma brucei [Khalaf 2014]
- 0.031 mM for 6-hydroxy-2-(3-hydroxyphenyl)-2,3-dihydro-4H-1-benzopyran-4-one (pH 6.0, 30°C); Trypanosoma brucei [Di Pisa 2017]

References:
[Dawson 2006] Dawson, A.; Gibellini, F.; Sienkiewicz, N.; Tulloch, L.B.; Fyfe, P.K.; McLuskey, K.; Fairlamb, A.H.; Hunter, W.N. Structure and reactivity of Trypanosoma brucei pteridine reductase: inhibition by the archetypal antifolate methotrexate (2006), Mol. Microbiol., 61, 1457-1468.
[Shanks 2010] Shanks, E.J.; Ong, H.B.; Robinson, D.A.; Thompson, S.; Sienkiewicz, N.; Fairlamb, A.H.; Frearson, J.A. Development and validation of a cytochrome c-coupled assay for pteridine reductase 1 and dihydrofolate reductase (2010), Anal. Biochem., 396, 194-203.
[Mpamhanga 2009] Mpamhanga, C.P.; Spinks, D.; Tulloch, L.B.; Shanks, E.J.; Robinson, D.A.; Collie, I.T.; Fairlamb, A.H.; Wyatt, P.G.; Frearson, J.A.; Hunter, W.N.; Gilbert, I.H.; Brenk, R. One scaffold, three binding modes: novel and selective pteridine reductase 1 inhibitors derived from fragment hits discovered by virtual screening (2009), J. Med. Chem., 52, 4454-4465.
[Kaur 2010b] Kaur, J.; Sundar, S.; Singh, N. Molecular docking, structure-activity relationship and biological evaluation of the anticancer drug monastrol as a pteridine reductase inhibitor in a clinical isolate of Leishmania donovani (2010), J. Antimicrob. Chemother., 65, 1742-1748.
[Tulloch 2010] Tulloch, L.B.; Martini, V.P.; Iulek, J.; Huggan, J.K.; Lee, J.H.; Gibson, C.L.; Smith, T.K.; Suckling, C.J.; Hunter, W.N. Structure-based design of pteridine reductase inhibitors targeting African sleeping sickness and the leishmaniases (2010), J. Med. Chem., 53, 221-229.
[Barrack 2011] Barrack, K.L.; Tulloch, L.B.; Burke, L.A.; Fyfe, P.K.; Hunter, W.N. Structure of recombinant Leishmania donovani pteridine reductase reveals a disordered active site (2011), Acta Crystallogr. Sect. F, 67, 33-37.
[Spinks 2011] Spinks, D.; Ong, H.B.; Mpamhanga, C.P.; Shanks, E.J.; Robinson, D.A.; Collie, I.T.; Read, K.D.; Frearson, J.A.; Wyatt, P.G.; Brenk, R.; Fairlamb, A.H.; Gilbert, I.H. Design, synthesis and biological evaluation of novel inhibitors of Trypanosoma brucei pteridine reductase 1 (2011), ChemMedChem, 6, 302-308.
[Ong 2011] Ong, H.B.; Sienkiewicz, N.; Wyllie, S.; Fairlamb, A.H. Dissecting the metabolic roles of pteridine reductase 1 in Trypanosoma brucei and Leishmania major (2011), J. Biol. Chem., 286, 10429-10438.
[Leite 2017] Leite, F.H.A.; Froes, T.Q.; da Silva, S.G.; de Souza, E.I.M.; Vital-Fujii, D.G.; Trossini, G.H.G.; Pita, S.S.D.R.; Castilho, M.S. An integrated approach towards the discovery of novel non-nucleoside Leishmania major pteridine reductase 1 inhibitors (2017), Eur. J. Med. Chem., 132, 322-332 .
[Khalaf 2014] Khalaf, A.I.; Huggan, J.K.; Suckling, C.J.; Gibson, C.L.; Stewart, K.; Giordani, F.; Barrett, M.P.; Wong, P.E.; Barrack, K.L.; Hunter, W.N. Structure-based design and synthesis of antiparasitic pyrrolopyrimidines targeting pteridine reductase 1 (2014), J. Med. Chem., 57, 6479-6494 .
[Di Pisa 2017] Di Pisa, F.; Landi, G.; Dello Iacono, L.; Pozzi, C.; Borsari, C.; Ferrari, S.; Santucci, M.; Santarem, N.; Cordeiro-Da-Silva, A.; Moraes, C.; Alcantara, L.; Fontana, V.; Freitas-Junior, L.; Gul, S.; Kuzikov, M.; Behrens, B.; Poehner, I.; Wade, R.; Costi, Chroman-4-one derivatives targeting pteridine reductase 1 and showing anti-parasitic activity (2017), Molecules, 22, E426 .
[Landi 2020] Landi, G.; Linciano, P.; Tassone, G.; Costi, M.P.; Mangani, S.; Pozzi, C. High-resolution crystal structure of Trypanosoma brucei pteridine reductase 1 in complex with an innovative tricyclic-based inhibitor (2020), Acta Crystallogr. Sect. D, 76, 558-564 .
[Linciano 2020] Linciano, P.; Cullia, G.; Borsari, C.; Santucci, M.; Ferrari, S.; Witt, G.; Gul, S.; Kuzikov, M.; Ellinger, B.; Santarem, N.; Cordeiro da Silva, A.; Conti, P.; Bolognesi, M.L.; Roberti, M.; Prati, F.; Bartoccini, F.; Retini, M.; Piersanti, G.; Cavalli, A.; Goldoni, L.; Bertozzi, S.M.; Bertozzi, F.; , B. Identification of a 2,4-diaminopyrimidine scaffold targeting Trypanosoma brucei pteridine reductase 1 from the LIBRA compound library screening campaign (2020), Eur. J. Med. Chem., 189, 112047 .